ARNT2: pathway-derived functional interactions
Reactome functional interaction network. Organism: Homo sapiens.

- ARNT2 acts on [activation, same complex, shared input] AHRR.
- ARNT2 inhibits (-) [inhibition, same complex, shared input] AHR.
- ARNT2 inhibits (-) [inhibition, same reaction] CREBBP.
- ARNT2 inhibits (-) [inhibition] CARM1, CHD9, HELZ2, MED1, NCOA1, NCOA2, NCOA6, PPARA, RXRA, SMARCD3, TBL1X, TBL1XR1, TGS1.
- ARNT2 is acted on by [expression control] ATF1.
- ARNT2 is functionally linked, without direction, to [activation, inhibition] ALDH3A1, CYP1A1, CYP1B1.
- ARNT2 is functionally linked, without direction, to [same complex, shared input] NPAS4.
- ARNT2 is functionally linked, without direction, to [same reaction] ARNT, MAPK1.